HDR through Homologous Recombination (HRR) or Single Strand Annealing (SSA)

Organism: Homo sapiens
Source: Reactome R-HSA-5693567

Homology directed repair (HDR) of replication-independent DNA double-strand breaks (DSBs) via homologous recombination repair (HRR) or single strand annealing (SSA) requires the activation of ATM followed by ATM-mediated phosphorylation of DNA repair proteins. ATM coordinates the recruitment of DNA repair and signaling proteins to DSBs and formation of the so-called ionizing radiation induced foci (IRIF). While IRIFs include chromatin regions kilobases away from the actual DSB, this Reactome pathway represents simplified foci and shows events that happen at the very ends of the broken DNA.
For both HRR and SSA to occur, the ends of the DNA DSB must be processed (resected) to generate lengthy 3' ssDNA tails, and the resulting ssDNA coated with RPA complexes, triggering ATR activation and signaling.
After the resection step, BRCA2 and RAD51 trigger HRR, a very accurate process in which the 3'-ssDNA overhang invades a sister chromatid, base pairs with the complementary strand of the sister chromatid DNA duplex, creating a D-loop, and uses the complementary sister chromatid strand as a template for DNA repair synthesis that bridges the DSB.
The SSA is triggered when 3'-ssDNA overhangs created in the resection step contain highly homologous direct repeats. In a process involving RAD52, the direct repeats in each 3'-ssDNA overhang become annealed, the unannealed 3'-flaps excised, and structures then processed by DNA repair synthesis. SSA results in the loss of one of the annealed repeats and the DNA sequence between the two repeats. Therefore, SSA is error-prone and is probably used as a backup for HRR, with RAD52 loss-of-function mutations being synthetically lethal with mutations in HRR genes, such as BRCA2 (reviewed by Ciccia and Elledge 2010).
Evidence (PubMed): 20965415

Part of: Homology Directed Repair
Child pathways:
- Processing of DNA double-strand break ends (followed by: HDR through Single Strand Annealing (SSA); HDR through Homologous Recombination (HRR))
- HDR through Homologous Recombination (HRR)
- HDR through Single Strand Annealing (SSA)

Members (sub-pathways included) (117): ABL1, ABRAXAS1, ATM, ATR, ATRIP, BABAM1, BABAM2, BARD1, BLM, BRCA1, BRCA2, BRCC3, BRIP1, CCNA1, CCNA2, CDK2, CHEK1, CLSPN, DNA2, EME1, EME2, ERCC1, ERCC4, EXO1, FIGNL1, FIRRM, GEN1, H2AX, H2BC1, H2BC11, H2BC12, H2BC12L, H2BC13, H2BC14, H2BC15, H2BC17, H2BC21, H2BC26, H2BC3, H2BC4, H2BC5, H2BC9, H3-4, H4C1, HERC2, HUS1, KAT5, LIG1, MDC1, MRE11, MUS81, NBN, NSD2, PALB2, PCNA, PIAS4, POLD1, POLD2, POLD3, POLD4, POLE, POLE2, POLE3, POLE4, POLH, POLK, PPP4C, PPP4R2, RAD1, RAD17, RAD50, RAD51, RAD51AP1, RAD51B, RAD51C, RAD51D, RAD52, RAD9A, RAD9B, RBBP8, RFC1, RFC2, RFC3, RFC4, RFC5, RHNO1, RMI1, RMI2, RNF168, RNF4, RNF8, RPA1, RPA2, RPA3, RPS27A, RTEL1, SEM1, SIRT6, SLX1A, SLX4, SPIDR, SUMO2, TIMELESS, TIPIN, TOP3A, TOPBP1, TP53BP1, UBA52, UBB, UBC, UBE2I, UBE2N, UBE2V2, UIMC1, WRN, XRCC2, XRCC3